A drug

Efficacy
* Antidiabetic, Insulin receptor agonist

Targets
* INSR (CD220)

Pathways of the targets
* Insulin signaling pathway (hsa04910)

Interactions
* CYP induction: CYP1A2
* Drug interaction

Class
* Antidiabetic agent
* DG01636  Insulin preparation
* DG01802  Human insulin

This drug is Insulin human zinc, extended (USP).
KEGG drug D04543

Classification
* Drug groups > Antidiabetic agent > DG01636  Insulin preparation > DG01802  Human insulin
* Target-based classification of drugs > Protein kinases > Receptor tyrosine kinases (RTK) > INSR family > INSR (CD220)

Cross-references
* PubChem: 47206389
